MNXR160332: Delta 4 desaturase (18:2(9Z,12Z)/22:6(4Z,7Z,10Z,13Z,16Z,19Z))(PC sn-2)

Reaction: Phosphatidylcholine(18:2(9Z,12Z)/22:5(7Z,10Z,13Z,16Z,19Z)) + 2 NADH + 2 Ferricytochrome b5 + O2 = Phosphatidylcholine(18:2(9Z,12Z)/22:6(4Z,7Z,10Z,13Z,16Z,19Z)) + 2 Ferrocytochrome b5 + 2 NAD(+) + 2 H2O
Not balanced or not checked.
Compounds:
- Phosphatidylcholine(18:2(9Z,12Z)/22:5(7Z,10Z,13Z,16Z,19Z)) (MNXM1093790; biggM:pc182n6225n3)
- NADH (MNXM10; chebi:57945), C21H27N7O14P2, charge -2, SMILES NC(=O)C1=CN([C@@H]2O[C@H](COP(=O)([O-])OP(=O)([O-])OC[C@H]3O[C@@H](N4C=NC5=C4N=CN=C5N)[C@H](O)[C@@H]3O)[C@@H](O)[C@H]2O)C=CC1
- Ferricytochrome b5 (MNXM726596; biggM:ficytb5)
- O2 (MNXM735438; chebi:15379), O2, charge 0, SMILES O=O
- Phosphatidylcholine(18:2(9Z,12Z)/22:6(4Z,7Z,10Z,13Z,16Z,19Z)) (MNXM1093791; biggM:pc182n6226n3)
- Ferrocytochrome b5 (MNXM726614; biggM:focytb5)
- NAD(+) (MNXM8; chebi:57540), C21H26N7O14P2, charge -1, SMILES NC(=O)C1=CC=C[N+]([C@@H]2O[C@H](COP(=O)([O-])OP(=O)([O-])OC[C@H]3O[C@@H](N4C=NC5=C4N=CN=C5N)[C@H](O)[C@@H]3O)[C@@H](O)[C@H]2O)=C1
- H2O (WATER; mnx:WATER), H2O, charge 0, SMILES [H]O[H]

The same reaction in each source database:
- BiGG PCD4DS_LNA_DHA_sn2_c (Delta 4 desaturase (18:2(9Z,12Z)/22:6(4Z,7Z,10Z,13Z,16Z,19Z))(PC sn-2)): 2 H2O H2O + 2 Nicotinamide adenine dinucleotide + 2 Ferrocytochrome b5 + Phosphatidylcholine(18:2(9Z,12Z)/22:6(4Z,7Z,10Z,13Z,16Z,19Z)) = 2 Nicotinamide adenine dinucleotide - reduced + O2 O2 + 2 Ferricytochrome b5 + Phosphatidylcholine(18:2(9Z,12Z)/22:5(7Z,10Z,13Z,16Z,19Z))
